MNXR100819: Transport of L-Isoleucine into the cell and efflux of L-Phenylalanine out of the cell by LAT2 on the basolateral surfaces of kidney and intestine and Amino Acid-Polyamine-Organocation (APC)

Reaction: L-isoleucine (MNXM728337) [side 1] + L-phenylalanine (MNXM741664) [side 2] = L-isoleucine (MNXM728337) [side 2] + L-phenylalanine (MNXM741664) [side 1]
Mass and charge balanced. Transport between compartments.
Compounds:
- L-isoleucine (MNXM728337; chebi:58045), C6H13NO2, charge 0, SMILES CC[C@H](C)[C@H]([NH3+])C(=O)[O-]
- L-phenylalanine (MNXM741664; chebi:58095), C9H11NO2, charge 0, SMILES [NH3+][C@@H](CC1=CC=CC=C1)C(=O)[O-]
EC numbers: 2.A.3.8.1

The same reaction in each source database:
- BiGG ILEPHELAT2tc (Transport of L-Isoleucine into the cell and efflux of L-Phenylalanine out of the cell by LAT2 on the basolateral surfaces of kidney and intestine and Amino Acid-Polyamine-Organocation (APC)): L-Isoleucine [cytosol] + L-Phenylalanine [extracellular] = L-Phenylalanine [cytosol] + L-Isoleucine [extracellular]
- Rhea 71011: L-isoleucine(in) + L-phenylalanine(out) = L-isoleucine(out) + L-phenylalanine(in)
- VMH ILEPHELAT2tc: L-isoleucine [extracellular] + L-phenylalanine [cytosol] => L-isoleucine [cytosol] + L-phenylalanine [extracellular]
- VMH r1626: L-isoleucine [cytosol] + L-phenylalanine [extracellular] => L-isoleucine [extracellular] + L-phenylalanine [cytosol]
